Functional domains of BRCA1/2 protein with pathogenic mutations
Fanconi Anemia Pathway: Mechanisms of Breast Cancer Predisposition Development and Potential Therapeutic Targets. Can-Bin Fang, et al. Front Cell Dev Biol. 2020;8:160. PMC7142266, F3

Functional domains of BRCA1/2 protein with pathogenic mutations. (A) The functional domains of the BRCA1 protein, mainly containing the RING-finger, SQ-cluster, and BRCT (middle) domains, functionally interacted with BARD1, RAD51C, and ATM (beneath), to orchestrate homologous recombination. The selected reported pathogenic mutations are indicated with black arrows, as shown. (B) BRCA2 was represented by a similar schematic figure with different functional domains (middle) and binding partners (beneath); confirmed pathogenic mutations are also shown above.

Text mining of the figure suggests these Homo sapiens genes: BRCA1, SCD, BARD1, RAD51C, BRIP1, ATM, BRCA2
